Pathway: malonyl-CoA biosynthesis
Organism: Prochlorococcus marinus (strain SARG / CCMP1375 / SS120)

Class: Lipid metabolism

Sub-pathway: malonyl-CoA from acetyl-CoA
Step 1 of 1: Acetyl-coenzyme A carboxylase carboxyl transferase subunit alpha, gene accA (Pro_0534), UniProt Q7VD49, EC 2.1.3.15
  N(6)-carboxybiotinyl-L-lysyl-[protein] + acetyl-CoA = N(6)-biotinyl-L-lysyl-[protein] + malonyl-CoA [RHEA:54728]
  Location: Cytoplasm
  Function: Component of the acetyl coenzyme A carboxylase (ACC) complex. First, biotin carboxylase catalyzes the carboxylation of biotin on its carrier protein (BCCP) and then the CO(2) group is transferred by the carboxyltransferase to acetyl-CoA to form malonyl-CoA.
  Evidence for the pathway: by sequence model
Step 1 of 1: Acetyl-coenzyme A carboxylase carboxyl transferase subunit beta, gene accD (Pro_0859), UniProt Q7VC83, EC 2.1.3.15
  N(6)-carboxybiotinyl-L-lysyl-[protein] + acetyl-CoA = N(6)-biotinyl-L-lysyl-[protein] + malonyl-CoA [RHEA:54728]
  Cofactors: Zn(2+)
  Location: Cytoplasm
  Evidence for the pathway: by sequence model
